# PFKFB3 (6-phosphofructo-2-kinase/fructose-2,6-biphosphatase 3)

Organism: Homo sapiens
Source: PhosphoSitePlus kinase-substrate dataset
Notation: residue and position, then seven residues on each side, with modifiable residues in lower case

Substrates (1):
- ERBB2 (erb-b2 receptor tyrosine kinase 2): S1151 DVRPQPPsPREGPLP (in vivo)
